Ligand: MYEOV
Organism: Homo sapiens
Protein name: Myeloma-overexpressed gene protein

Receptors in cell-cell communication lists:
TNFRSF11A (Tumor necrosis factor receptor superfamily member 11A): listed by NicheNet v2